Caption: Ingenuity pathway analysis of the T helper cell response in M. intracellulare-infected canine MDMs. (A) The Th1 Pathway and (B) Th17 Activation Pathway were expressed at 72 h post infection. The individual nodes represent proteins with relationships represented by edges. The red and green colors indicate up- and downregulation based on the expression values, respectively. The activation states by z-scores are shown as follows: orange indicates activation, blue indicates inactivation, and uncolored nodes indicate genes that were not differentially expressed in this pathway.
Paper: Mycobacterium intracellulare induces a Th17 immune response via M1-like macrophage polarization in canine peripheral blood mononuclear cells. Suji Kim, et al. Sci Rep. 2022;12:11818. PMC9276657, F3
Pathway figure: Mycobacterium intracellulare induces a Th17 immune response via M1-like macrophage polarization in canine peripheral blood mononuclear cells
